A KEGG ortholog group

Pathways:
- Oxidative phosphorylation (map00190)
- Metabolic pathways (map01100)

Modules:
- Cytochrome bc1 complex respiratory unit (M00151)

Functional classification:
- Enzymes > 7. Translocases > 7.1  Catalysing the translocation of protons > 7.1.1  Linked to oxidoreductase reactions > 7.1.1.8  quinol---cytochrome-c reductase

This ortholog is quinol---cytochrome-c reductase cytochrome c subunit.
KEGG ortholog K03889
Symbol: qcrC
EC: 7.1.1.8

Genes in model organisms:
- Mycobacterium tuberculosis H37Rv: qcrC

Cross-references:
- COG: COG2010

References:
- Niebisch A and Bott M. Molecular analysis of the cytochrome bc1-aa3 branch of the Corynebacterium glutamicum respiratory chain containing an unusual diheme cytochrome c1. Arch Microbiol 175:282-94 (2001) doi:10.1007/s002030100262
